Curated chemical-gene interactions, Comparative Toxicogenomics Database
Organism: Dugesia japonica

Effects on cell and tissue processes:
- the compound results in decreased carboxylic ester hydrolase activity, in Body Regions (PMID 36173421)

Compound: benzil (MeSH C006697)
